PRPF4 (PRP4 pre-mRNA processing factor 4 homolog (yeast))
Signalling relations curated in SPIKE. Organism: Homo sapiens.

Member of: U6 snRNP (complex); U4 snRNP (complex)
Interacts with: WBP4 [PMID 16055720]; RNPS1 (Y2H) [PMID 17145710]; CLK1 (IP) [PMID 16189514]; ATP5MF (IP) [PMID 16169070]; SRSF1 (IP) [PMID 16189514]; HNRNPK (IP) [PMID 16713569]; PPIH (IP) [PMID 12875835, 16189514]